Curated chemical-gene interactions, Comparative Toxicogenomics Database
Organism: Caenorhabditis elegans

Interactions in context:
- BEN-1 protein affects the susceptibility to the compound (PMID 20231450)
- BRE-2 protein affects the susceptibility to the compound (PMID 20231450)
- BRE-5 protein affects the susceptibility to the compound (PMID 20231450)
- LEV-8 protein affects the susceptibility to the compound (PMID 20231450)

Compound: tribendimidine (MeSH C056017)
